Curated chemical-gene interactions, Comparative Toxicogenomics Database
Organism: Homo sapiens

Interactions in context:
- Atropine inhibits the reaction [[Carbachol results in increased activity of [GRM4 protein binds to KCNJ3 protein]] which results in increased import of the compound] (PMID 18171729)
- [Carbachol results in increased activity of [GRM4 protein binds to KCNJ3 protein]] which results in increased import of the compound (PMID 18171729)
- Pertussis Toxin inhibits the reaction [[Carbachol results in increased activity of [GRM4 protein binds to KCNJ3 protein]] which results in increased import of the compound] (PMID 18171729)
- Scopolamine inhibits the reaction [[Carbachol results in increased activity of [GRM4 protein binds to KCNJ3 protein]] which results in increased import of the compound] (PMID 18171729)
- tertiapin inhibits the reaction [[Carbachol results in increased activity of [GRM4 protein binds to KCNJ3 protein]] which results in increased import of the compound] (PMID 18171729)
- Tropicamide inhibits the reaction [[Carbachol results in increased activity of [GRM4 protein binds to KCNJ3 protein]] which results in increased import of the compound] (PMID 18171729)
- [GRM8 protein results in increased activity of [KCNJ3 protein binds to KCNJ6 protein]] which results in increased transport of the compound (PMID 22275899)
- [Benzethonium results in decreased activity of KCNA3 protein] which results in decreased import of the compound (PMID 21362439)
- [domiphen results in decreased activity of KCNA3 protein] which results in decreased import of the compound (PMID 21362439)
- [Econazole results in decreased activity of KCNA3 protein] which results in decreased import of the compound (PMID 21362439)
- [malachite green results in decreased activity of KCNA3 protein] which results in decreased import of the compound (PMID 21362439)
- [o,p'-DDT results in decreased activity of KCNA3 protein] which results in decreased import of the compound (PMID 21362439)
- [Reserpine results in decreased activity of KCNA3 protein] which results in decreased import of the compound (PMID 21362439)
- [Tamoxifen results in decreased activity of KCNA3 protein] which results in decreased import of the compound (PMID 21362439)
- [tetraoctylammonium bromide results in decreased activity of KCNA3 protein] which results in decreased import of the compound (PMID 21362439)
- [Tritolyl Phosphates results in decreased activity of KCNA3 protein] which results in decreased import of the compound (PMID 21362439)
- [Verapamil results in decreased activity of KCNA3 protein] which results in decreased import of the compound (PMID 21362439)
- 2-(4-(2-(3,4-dichlorophenyl)ethyl)phenylamino)benzoic acid inhibits the reaction [Terfenadine inhibits the reaction [KCNH2 protein results in increased transport of the compound]] (PMID 21158687)
- 2-(4-(2-(3,4-dichlorophenyl)ethyl)phenylamino)benzoic acid promotes the reaction [KCNH2 protein results in increased transport of the compound] (PMID 21158687)
- 8,9-dichloro-2,3,4,4a-tetrahydro-1H-pyrazino(1,2-a)quinoxalin-5(6H)-one inhibits the reaction [KCNH2 protein results in increased transport of the compound] (PMID 21158687)
- Amiodarone inhibits the reaction [KCNH2 protein results in increased transport of the compound] (PMID 19583963, 21158687)
- Amitriptyline inhibits the reaction [KCNH2 protein results in increased transport of the compound] (PMID 19583963, 21158687)
- amperozide inhibits the reaction [KCNH2 protein results in increased transport of the compound] (PMID 19583963)
- Aripiprazole inhibits the reaction [KCNH2 protein results in increased transport of the compound] (PMID 21158687)
- Astemizole inhibits the reaction [KCNH2 protein results in increased transport of the compound] (PMID 19583963, 21158687)
- [Benzethonium results in decreased activity of KCNH2 protein] which results in decreased import of the compound (PMID 21362439)
- Bepridil inhibits the reaction [KCNH2 protein results in increased transport of the compound] (PMID 21158687)
- Chlorpheniramine inhibits the reaction [KCNH2 protein results in increased transport of the compound] (PMID 21158687)
- Chlorpromazine inhibits the reaction [KCNH2 protein results in increased transport of the compound] (PMID 21158687)
- Ciclopirox inhibits the reaction [Terfenadine inhibits the reaction [KCNH2 protein results in increased transport of the compound]] (PMID 21158687)
- Ciclopirox promotes the reaction [KCNH2 protein results in increased transport of the compound] (PMID 21158687)
- Cisapride inhibits the reaction [KCNH2 protein results in increased transport of the compound] (PMID 19583963, 21158687)
- Clomipramine inhibits the reaction [KCNH2 protein results in increased transport of the compound] (PMID 21158687)
- Clozapine inhibits the reaction [KCNH2 protein results in increased transport of the compound] (PMID 21158687)
- [didecyldimethylammonium results in decreased activity of KCNH2 protein] which results in decreased import of the compound (PMID 21362439)
- [diphenylguanidine results in decreased activity of KCNH2 protein] which results in decreased import of the compound (PMID 21362439)
- dofetilide inhibits the reaction [KCNH2 protein results in increased transport of the compound] (PMID 21158687)
- [domiphen results in decreased activity of KCNH2 protein] which results in decreased import of the compound (PMID 21362439)
- Domperidone inhibits the reaction [KCNH2 protein results in increased transport of the compound] (PMID 19583963)
- Doxepin inhibits the reaction [KCNH2 protein results in increased transport of the compound] (PMID 21158687)
- Droperidol inhibits the reaction [KCNH2 protein results in increased transport of the compound] (PMID 21158687)
- E 4031 inhibits the reaction [KCNH2 protein results in increased transport of the compound] (PMID 19583963, 21158687)
- [Econazole results in decreased activity of KCNH2 protein] which results in decreased import of the compound (PMID 21362439)
- eliprodil inhibits the reaction [KCNH2 protein results in increased transport of the compound] (PMID 19583963)
- Fluoxetine inhibits the reaction [KCNH2 protein results in increased transport of the compound] (PMID 21158687)
- Fluvoxamine inhibits the reaction [KCNH2 protein results in increased transport of the compound] (PMID 21158687)
- Haloperidol inhibits the reaction [KCNH2 protein results in increased transport of the compound] (PMID 19583963, 21158687)
- Imipramine inhibits the reaction [KCNH2 protein results in increased transport of the compound] (PMID 19583963, 21158687)
- KCNH2 protein results in increased import of the compound (PMID 21158688)
- KCNH2 protein results in increased transport of the compound (PMID 21158687)
- KCNH2 results in increased transport of the compound (PMID 19583963)
- Lidoflazine inhibits the reaction [KCNH2 protein results in increased transport of the compound] (PMID 21158687)
- Loratadine inhibits the reaction [KCNH2 protein results in increased transport of the compound] (PMID 21158687)
- [malachite green results in decreased activity of KCNH2 protein] which results in decreased import of the compound (PMID 21362439)
- Maprotiline inhibits the reaction [KCNH2 protein results in increased transport of the compound] (PMID 21158687)
- Mefloquine inhibits the reaction [KCNH2 protein results in increased transport of the compound] (PMID 21158687)
- Methadyl Acetate inhibits the reaction [KCNH2 protein results in increased transport of the compound] (PMID 21158687)
- Mibefradil inhibits the reaction [KCNH2 protein results in increased transport of the compound] (PMID 21158687)
- N-(n-butyl)-(bis-fluorophenyl)methoxytropane inhibits the reaction [KCNH2 protein results in increased transport of the compound] (PMID 19583963)
- Nortriptyline inhibits the reaction [KCNH2 protein results in increased transport of the compound] (PMID 21158687)
- Olanzapine inhibits the reaction [KCNH2 protein results in increased transport of the compound] (PMID 21158687)
- [o,p'-DDT results in decreased activity of KCNH2 protein] which results in decreased import of the compound (PMID 21362439)
- Ouabain inhibits the reaction [KCNH2 protein results in increased transport of the compound] (PMID 21158687)
- Pentamidine inhibits the reaction [KCNH2 protein results in increased transport of the compound] (PMID 21158687)
- Perphenazine inhibits the reaction [KCNH2 protein results in increased transport of the compound] (PMID 21158687)
- Phentolamine inhibits the reaction [KCNH2 protein results in increased transport of the compound] (PMID 19583963)
- Pimozide inhibits the reaction [KCNH2 protein results in increased transport of the compound] (PMID 19583963, 21158687)
- Propafenone inhibits the reaction [KCNH2 protein results in increased transport of the compound] (PMID 21158687)
- Pyrilamine inhibits the reaction [KCNH2 protein results in increased transport of the compound] (PMID 21158687)
- Quetiapine Fumarate inhibits the reaction [KCNH2 protein results in increased transport of the compound] (PMID 21158687)
- Quinidine inhibits the reaction [KCNH2 protein results in increased transport of the compound] (PMID 19583963, 21158687)
- [Quinidine results in decreased activity of KCNH2 protein] which results in decreased import of the compound (PMID 21362439)
- [Reserpine results in decreased activity of KCNH2 protein] which results in decreased import of the compound (PMID 21362439)
- Risperidone inhibits the reaction [KCNH2 protein results in increased transport of the compound] (PMID 21158687)
- Ritanserin inhibits the reaction [KCNH2 protein results in increased transport of the compound] (PMID 19583963)
- sertindole inhibits the reaction [KCNH2 protein results in increased transport of the compound] (PMID 21158687)
- Tamoxifen inhibits the reaction [KCNH2 protein results in increased transport of the compound] (PMID 19583963, 21158687)
- [Tamoxifen results in decreased activity of KCNH2 protein] which results in decreased import of the compound (PMID 21362439)
- Terfenadine inhibits the reaction [KCNH2 protein results in increased transport of the compound] (PMID 19583963, 21158687)
- terodiline inhibits the reaction [KCNH2 protein results in increased transport of the compound] (PMID 21158687)
- [tetraoctylammonium bromide results in decreased activity of KCNH2 protein] which results in decreased import of the compound (PMID 21362439)
- Thioridazine inhibits the reaction [KCNH2 protein results in increased transport of the compound] (PMID 21158687)
- Trifluoperazine inhibits the reaction [KCNH2 protein results in increased transport of the compound] (PMID 21158687)
- Trifluperidol inhibits the reaction [KCNH2 protein results in increased transport of the compound] (PMID 19583963)
- [Tritolyl Phosphates results in decreased activity of KCNH2 protein] which results in decreased import of the compound (PMID 21362439)
- vanoxerine inhibits the reaction [KCNH2 protein results in increased transport of the compound] (PMID 19583963)
- Verapamil inhibits the reaction [KCNH2 protein results in increased transport of the compound] (PMID 19583963, 21158687)
- [Verapamil results in decreased activity of KCNH2 protein] which results in decreased import of the compound (PMID 21362439)
- vinpocetine inhibits the reaction [KCNH2 protein results in increased transport of the compound] (PMID 19583963)
- KCNJ4 protein results in increased transport of the compound (PMID 22275899)
- Apamin inhibits the reaction [[cyclohexyl-(2-(3,5-dimethylpyrazol-1-yl)-6-methylpyrimidin-4-yl)amine results in increased activity of KCNN2 protein] which results in increased import of the compound] (PMID 17486140)
- [cyclohexyl-(2-(3,5-dimethylpyrazol-1-yl)-6-methylpyrimidin-4-yl)amine results in increased activity of KCNN2 protein] which results in increased import of the compound (PMID 17486140)
- Apamin inhibits the reaction [[cyclohexyl-(2-(3,5-dimethylpyrazol-1-yl)-6-methylpyrimidin-4-yl)amine results in increased activity of KCNN3 protein] which results in increased import of the compound] (PMID 17486140)
- [cyclohexyl-(2-(3,5-dimethylpyrazol-1-yl)-6-methylpyrimidin-4-yl)amine results in increased activity of KCNN3 protein] which results in increased import of the compound (PMID 17486140)
- [Benzimidazoles analog results in increased activity of KCNQ2 protein] which results in increased import of the compound (PMID 21723881)
- [Benzimidazoles analog results in increased activity of [KCNQ3 protein binds to KCNQ2 protein]] which results in increased import of the compound (PMID 21723881)
- [KCNQ2 protein binds to KCNQ3 protein] which results in increased import of the compound (PMID 21723881)
- KCNQ2 protein results in increased import of the compound (PMID 21723881)
- [Quinazolinones analog results in increased activity of KCNQ2 protein] which results in increased import of the compound (PMID 21723881)
- [Quinazolinones analog results in increased activity of [KCNQ3 protein binds to KCNQ2 protein]] which results in increased import of the compound (PMID 21723881)
- KCNQ3 protein results in increased import of the compound (PMID 21723881)
- [KCNQ5 protein binds to KCNQ3 protein] which results in increased import of the compound (PMID 21723881)
- [Quinazolinones analog results in increased activity of [KCNQ3 protein binds to KCNQ5 protein]] which results in increased import of the compound (PMID 21723881)
- [Quinazolinones analog results in increased activity of KCNQ3 protein] which results in increased import of the compound (PMID 21723881)
- [ezogabine results in increased activity of KCNQ4 protein] which results in increased import of the compound (PMID 21782781)
- KCNQ4 protein results in increased import of the compound (PMID 21723881)
- [Quinazolinones analog results in increased activity of KCNQ4 protein] which results in increased import of the compound (PMID 21723881)
- KCNQ5 protein results in increased import of the compound (PMID 21723881)
- [Quinazolinones analog results in increased activity of KCNQ5 protein] which results in increased import of the compound (PMID 21723881)
- ((dihydroindenyl)oxy)alkanoic acid inhibits the reaction [SLC12A5 protein results in increased import of the compound] (PMID 20086212)
- Ethylmaleimide inhibits the reaction [SLC12A5 protein results in increased import of the compound] (PMID 20086212)
- Furosemide inhibits the reaction [SLC12A5 protein results in increased import of the compound] (PMID 20086212)
- SLC12A5 protein results in increased import of the compound (PMID 20086212)
- Staurosporine inhibits the reaction [SLC12A5 protein results in increased import of the compound] (PMID 20086212)

Effects on cell and tissue processes:
- [Metals, Heavy results in increased abundance of the compound] which results in increased head development, in Body Regions (PMID 35490160)
- [Metals, Heavy results in increased abundance of the compound] which results in increased positive regulation of developmental growth, in Body Regions (PMID 35490160)

Compound: Thallium (MeSH D013793)
